Coenzyme M-coenzyme B heterodisulfide reduction in Methanosarcina thermophila (strain ATCC 43570 / DSM 1825 / OCM 12 / VKM B-1830 / TM-1)

Class: Cofactor metabolism

Sub-pathway: coenzyme B and coenzyme M from coenzyme M-coenzyme B heterodisulfide
Step 1 of 1: Dihydromethanophenazine:CoB--CoM heterodisulfide reductase subunit D, gene hdrD, UniProt A0A0E3NEE1, EC 1.8.98.1
  methanophenazine + coenzyme B + coenzyme M = dihydromethanophenazine + coenzyme M-coenzyme B heterodisulfide [RHEA:18085] PMID:11034998, PMID:9654152, PMID:9665708
  Cofactors: [4Fe-4S] cluster
  Function: Part of a complex that catalyzes the reversible reduction of CoM-S-S-CoB to the thiol-coenzymes H-S-CoM (coenzyme M) and H-S-CoB (coenzyme B) (PubMed:11034998, PubMed:9654152, PubMed:9665708). Electrons probably transfer from phenazine to the high potential 4Fe cluster in HdrD subunit, then to the low potential heme in HdrE subunit and finally to CoM-S-S-CoB (PubMed:11034998).
  Evidence for the pathway: curator inference (PMID:11034998)
Step 1 of 1: Dihydromethanophenazine:CoB--CoM heterodisulfide reductase subunit E, gene hdrE, UniProt A0A0E3NFS5, EC 1.8.98.1
  methanophenazine + coenzyme B + coenzyme M = dihydromethanophenazine + coenzyme M-coenzyme B heterodisulfide [RHEA:18085] PMID:11034998, PMID:9654152, PMID:9665708
  Cofactors: heme b
  Location: Cell membrane; Multi-pass membrane protein
  Function: Part of a complex that catalyzes the reversible reduction of CoM-S-S-CoB to the thiol-coenzymes H-S-CoM (coenzyme M) and H-S-CoB (coenzyme B). HdrE may be responsible for anchoring the complex to the membrane (PubMed:11034998, PubMed:9654152, PubMed:9665708). Electrons probably transfer from phenazine to the high potential 4Fe cluster in HdrD subunit, then to the low potential heme in HdrE subunit and finally to CoM-S-S-CoB (PubMed:11034998).
  Evidence for the pathway: curator inference (PMID:11034998)
